EC 3.4.19.3: pyroglutamyl-peptidase I (BRENDA) (part 2 of 4)
Reaction: release of an N-terminal pyroglutamyl group from a polypeptide, the second amino acid generally not being Pro

Protein in Bos taurus: studied in [Capecchi 1985, Cummins 1996, Gallagher 1998, Awade 1994, Kilbane 2007]; calf [Alur 2001]
Natural substrates and products in Bos taurus: the enzyme appears to play an important role in the activation and inactivation of many N-terminal pyroglutamyl-terminating peptides [Awade 1994]
Substrates and products in Bos taurus: 2-oxoimidazolidinyl-4-carbonyl-Gly-Ile + H2O -> ? [Capecchi 1985]; the enzyme does not catalyze the hydrolysis of peptides with six-membered ureido rings at the amino terminus, but it tolerates well a five-membered ureido ring at this position [Capecchi 1985]; pyroglutamyl-beta-naphthylamide + H2O -> pyroglutamate + beta-naphthylamine [Capecchi 1985, Cummins 1996]; pyroglutamyl-Gly-Ile + H2O -> pyroglutamate + Gly-Ile [Capecchi 1985]; bombesin + H2O -> pyroglutamate + Gln-Arg-Leu-Gly-Asn-Gln-Trp-Ala-Val-Gly-His-Leu-Met-NH2 [Cummins 1996]; L-pyroglutamyl-His-Pro-4-methylcoumarin 7-amide + H2O -> L-pyroglutamate + His-Pro-4-methylcoumarin 7-amide [Cummins 1996, Gallagher 1998]; luteinizing-hormone-releasing hormone + H2O -> ? [Cummins 1996]; neurotensin + H2O -> pyroglutamate + Leu-Tyr-Glu-Asn-Lys-Pro-Ag-Arg-Pro-Tyr-Ile-Leu [Cummins 1996]; pyroglutamyl-4-methylcoumarin 7-amide + H2O -> pyroglutamate + 7-amino-4-methylcoumarin [Cummins 1996, Gallagher 1998]; thyroliberin + H2O -> pyroglutamate + His-Pro-NH2 [Cummins 1996, Gallagher 1998]; pyroglutamyl-His-Gly + H2O -> pyroglutamate + His-Gly [Gallagher 1998]; pyroglutamyl-His-Gly-NH2 + H2O -> pyroglutamate + His-Gly-NH2 [Gallagher 1998]; pyroglutamyl-His-Pro-Gly + H2O -> pyroglutamate + His-Pro-Gly [Gallagher 1998]; pyroglutamyl-His-Pro-Gly-NH2 + H2O -> pyroglutamate + His-Pro-Gly-NH2 [Gallagher 1998]; pyroglutamyl-Phe-Pro-NH2 + H2O -> pyroglutamate + Phe-Pro-NH2 [Gallagher 1998]; L-pyroglutamyl-beta-naphthylamide + H2O -> L-pyroglutamate + beta-naphthylamine [Alur 2001]; pyroglutamic acid-7-amido-4-methylcoumarin + H2O -> L-pyroglutamate + 7-amino-4-methylcoumarin [Kilbane 2007]
Metals and ions in Bos taurus: CoSO4 (activates) [Gallagher 1998]; metallopeptidase [Gallagher 1998]
Activators (+) in Bos taurus: dithiothreitol (presence of disulfide-reducing agent such as dithiothreitol required) [Cummins 1996]; dithiothreitol (rapid increase in activity from 2 to 6 mM, above this concentration plateau effect) [Kilbane 2007]
Inhibitors (-) in Bos taurus: 1,10-phenanthroline [Cummins 1996, Gallagher 1998]; 2-Iodoacetamide [Cummins 1996]; 2-Pyrrolidone [Cummins 1996]; Cd2+ [Cummins 1996]; Cu2+ [Cummins 1996]; Hg2+ [Cummins 1996]; NEM [Cummins 1996]; p-hydroxymercuribenzoate [Cummins 1996]; Zn2+ [Cummins 1996]; 1,7-phenanthroline [Gallagher 1998]; 4,7-phenanthroline [Gallagher 1998]; 4-(2-aminoethyl)-benzenesulfonylfluoride [Gallagher 1998]; 8-hydroxyquinoline [Gallagher 1998]; Cd2+ (CdSO4) [Gallagher 1998]; Dithiobisnitrobenzoate [Gallagher 1998]; dithiothreitol [Gallagher 1998]; EGTA [Gallagher 1998]; Hg2+ (HgSO4) [Gallagher 1998]; luteinizing hormone releasing hormone 1-5 [Gallagher 1998]; thioglycolic acid [Gallagher 1998]; Zn2+ (ZnSO4) [Gallagher 1998]; natural oligosaccharide gum from Hakea gibbosa (effective non-competitive inhibitor. The natural gum may be a promising additive not only for its sustained-release and mucoadhesive properties, but also for its ability to slow the enzymatic degradation of therapeutic polypeptides incorporated in dosage forms) [Alur 2001]; pyroglutamic acid-Ala (competitive inhibitor) [Kilbane 2007]; pyroglutamic acid-His-Pro-NH2 (thyrotropin-releasing hormone, relative highest affinity, competitive inhibitor) [Kilbane 2007]; pyroglutamic acid-Val (competitive inhibitor) [Kilbane 2007]
Ki in Bos taurus: Ki for the natural oligosaccharide gum from Hakea gibbosa is 0.31% w/v [Alur 2001]; 0.0441 mM for pyroglutamic acid-His-Pro-NH2 [Kilbane 2007]; 0.141 mM for pyroglutamic acid-Ala [Kilbane 2007]; 0.6522 mM for pyroglutamic acid-Val [Kilbane 2007]
KM in Bos taurus: 0.01364 mM for pyroglutamyl-His-Pro-4-methylcoumarin 7-amide [Cummins 1996]; 0.01536 mM for pyroglutamyl-4-methylcoumarin 7-amide [Cummins 1996]; 0.02076 mM for Pyroglutamyl-beta-naphthylamide [Cummins 1996]; 0.00253 mM for pyroglutamyl-His-Pro-4-methylcoumarin 7-amide [Gallagher 1998]; 0.4198 mM for pyroglutamyl-His-Pro-4-methylcoumarin 7-amide [Gallagher 1998]; 0.059 mM for pyroglutamic acid-7-amido-4-methylcoumarin [Kilbane 2007]
kcat in Bos taurus: 3.5 s-1 for pyroglutamic acid-7-amido-4-methylcoumarin [Kilbane 2007]
Specific activity in Bos taurus: 0.0208 µmol/min/mg [Gallagher 1998]; 340 µmol/min/mg (crude enzyme) [Kilbane 2007]; 3633 µmol/min/mg (purified enzyme) [Kilbane 2007]
Localisation in Bos taurus: membrane [Gallagher 1998]
Source tissue in Bos taurus: liver [Capecchi 1985, Awade 1994]; brain [Cummins 1996, Gallagher 1998, Awade 1994]; hypophysis [Awade 1994]
Subunits in Bos taurus: monomer (1 * 24000, SDS-PAGE) [Cummins 1996, Kilbane 2007]
Molecular weight in Bos taurus: 23700 Da (gel filtration) [Cummins 1996]; 24000 Da (1 * 24000, SDS-PAGE) [Cummins 1996, Kilbane 2007]; 214000 Da (gel filtration) [Gallagher 1998]; 25000 Da [Awade 1994]; 24020 Da (sequence analysis) [Kilbane 2007]
pH optimum in Bos taurus: 8.5 [Cummins 1996, Awade 1994]; 6.8-7.6 [Gallagher 1998]; 7.3 (pituitary enzyme) [Awade 1994]; 9.0-9.5 [Kilbane 2007]
pH range in Bos taurus: 6-8.5 (pH 6.5: about 45% of maximal activity, pH 8.5: about 25% of maximal activity) [Gallagher 1998]; 7.5-10 (activity dropping off sharply outside this pH range) [Kilbane 2007]
Temperature optimum in Bos taurus: 45 °C [Gallagher 1998]; 37 °C [Kilbane 2007]
pH stability in Bos taurus: 4-9.2 (rapid inactivation below pH 4.0 and above pH 9.2) [Gallagher 1998]
Thermal stability in Bos taurus: 45 °C (stable for at least 1 h) [Gallagher 1998]; 55 °C (partial inactivation) [Gallagher 1998]; 60 °C (2 min, total inactivation) [Gallagher 1998]
Stability in Bos taurus: addition of 1% bovine serum albumin to the purified enzyme improves stability with 88% of the activity remaining after 4 days at 4°C and 93% of the activity remaining after 21 days at -80°C [Gallagher 1998]; enzyme solubilized by sodium deoxycholate and Triton X-100, -20°C or 4°C, 24 h, more than 50% loss of activity [Gallagher 1998]; trypsin solubilized enzyme, no loss of activity after 14 days at 4°C, 20% loss of activity after 14 days at -20°C [Gallagher 1998]
Storage in Bos taurus: -80°C, 17% loss of activity after 4 weeks [Cummins 1996]; -20°C or 4°C, 24 h, more than 50% loss of activity of the enzyme solubilized by sodium deoxycholate and Triton X-100 [Gallagher 1998]; 4°C, 72 h, 10% loss of activity of the enzyme solubilized in CHAPS [Gallagher 1998]; 4°C, 72 h, 60% loss of activity of the enzyme solubilized in CHAPS [Gallagher 1998]
Cloning in Bos taurus: PAP1 gene cloned into vector pCR2.1, subcloned into vector pQE60, subcloned into expression vector pPC225, having the ORF for recombinant PAP1 in fusion with a His 6 tag on the C-terminal, expressed in Escherichia coli XL10-Gold cells [Kilbane 2007]
Purification in Bos taurus: by immobilised nickel ion affinity chromatography [Kilbane 2007]
Application in Bos taurus: analysis (application to N-terminal pyroglutamyl unblocking prior to Edman sequential degradation in peptide and protein sequencing) [Awade 1994]; medicine (the natural oligosaccharide gum from Hakea gibbosa is an effective non-competitive inhibitor. The natural gum may be a promising additive not only for its sustained-release and mucoadhesive properties, but also for its ability to slow the enzymatic degradation of therapeutic polypeptides incorporated in dosage forms) [Alur 2001]
Names used in Bos taurus: pyroglutamylaminopeptidase [Capecchi 1985]; PAP1 [Kilbane 2007]; pyroglutamyl peptidase type-1 [Kilbane 2007]

Protein in Homo sapiens: studied in [Awade 1994, Mantle 1991, Yamada 1990, Larrinaga 2005, Abe 2004a, Valdivia 2004, Carrera-Gonzalez 2012, Megias 2015]; PGPEP1 (Q9NXJ5) [Dando 2003, Monsuur 2006]; PGPEP1 (Q9NXJ5) (recombinant) [Abe 2004b]
Natural substrates and products in Homo sapiens: the enzyme appears to play an important role in the activation and inactivation of many N-terminal pyroglutamyl-terminating peptides [Awade 1994]; enzyme may participate in regulating the levels of seminal thyrotropin-relasing hormone analogues and in mediating sperm death associated with necrozoospermia [Valdivia 2004]
Substrates and products in Homo sapiens: luliberin + H2O -> pyroglutamate + His-Trp-Ser-Tyr-Gly-Leu-Arg-Pro-Gly-NH2 [Mantle 1991]; neurotensin + H2O -> pyroglutamate + Leu-Tyr-Glu-Asn-Lys-Pro-Ag-Arg-Pro-Tyr-Ile-Leu [Mantle 1991]; pyroglutamyl-4-methylcoumarin 7-amide + H2O -> pyroglutamate + 7-amino-4-methylcoumarin [Mantle 1991]; thyroliberin + H2O -> pyroglutamate + His-Pro-NH2 [Mantle 1991, Yamada 1990]; ACE inhibitor + H2O -> pyroglutamate + ? (contains the N-terminal dipeptide pyroglutamyl-Trp-) [Dando 2003]; bombesin + H2O -> pyroglutamate + ? (contains the N-terminal dipeptide pyroglutamyl-Arg-) [Dando 2003]; bradykinin potentiator B + H2O -> pyroglutamate + ? (contains the N-terminal dipeptide pyroglutamyl-Gly-) [Dando 2003]; leukopyrokinin + H2O -> pyroglutamate + ? (contains the N-terminal dipeptide pyroglutamyl-Thr-) [Dando 2003]; luteinizing hormone releasing hormone + H2O -> pyroglutamate + ? (contains the N-terminal dipeptide pyroglutamyl-His-) [Dando 2003]; neurotensin + H2O -> pyroglutamate + ? (contains the N-terminal dipeptide pyroglutamyl-Leu-) [Dando 2003]; pyroglutamyl-4-methylcoumaryl-7-amide + H2O -> pyroglutamate + 7-amino-4-methylcoumarin [Dando 2003]; 4(R)-N-(2-nitroxyethyl)-2-oxothiazolidine-4-carboxamide + H2O -> L-2-oxothiazolidine-4-carboxylic acid + ? [Abe 2004a]; L-2-oxoimidazolidine-4-carboxyl-L-Ala + H2O -> ? [Abe 2004a]; L-2-oxooxazolidine-4-carboxyl-L-Ala + H2O -> ? [Abe 2004a]; L-2-oxothiazolidine-4-carboxyl-L-Ala + H2O -> ? [Abe 2004a]; L-pyroglutamyl-L-Ala + H2O -> L-pyroglutamate + L-Ala [Abe 2004a]; L-pyroglutamyl-p-nitroanilide + H2O -> L-pyroglutamate + p-nitroaniline [Abe 2004b]; thyrotropin-releasing hormone + H2O -> ? [Abe 2004b]
Metals and ions in Homo sapiens: maximal activity in absence of divalent cations [Mantle 1991]
Activators (+) in Homo sapiens: dithiothreitol (absolute requirement for maintenance of activity) [Mantle 1991]; thio-reducing agent (absolute requirement) [Dando 2003]
Inhibitors (-) in Homo sapiens: amastatin [Mantle 1991]; Arphamenine B [Mantle 1991]; chymostatin [Mantle 1991]; Elastinal [Mantle 1991]; leupeptin [Mantle 1991]; NEM [Mantle 1991]; 1,10-phenanthroline [Yamada 1990]; DTT [Yamada 1990]; EDTA [Yamada 1990]; 2-Pyrrolidone (reversible) [Dando 2003]; Ca2+ (1 mM, 20% inhibition) [Dando 2003]; Cu2+ (1 mM, 96% inhibition) [Dando 2003]; E64 (0.1 mM, 15% inhibition) [Dando 2003]; NEM (reversible) [Dando 2003]; Ni2+ (0.1 mM, 98% inhibition) [Dando 2003]; Zn2+ (1 mM, 98% inhibition) [Dando 2003]
Ki in Homo sapiens: 0.03 mM for NEM (pH 7.8, 37°C) [Dando 2003]; 0.05 mM for 2-Pyrrolidone (pH 7.8, 37°C) [Dando 2003]
KM in Homo sapiens: 0.08 mM for pyroglutamate-4-methylcoumarin 7-amide [Mantle 1991]; 0.0449 mM for pyroglutamyl-His-Pro-NH2 [Yamada 1990]; 0.05 mM for pyroglutamyl-4-methylcoumaryl-7-amide (pH 7.8, 37°C) [Dando 2003]; 0.045 mM for L-pyroglutamyl-L-Ala (37°C, pH 7.4) [Abe 2004a]; 0.3 mM for L-2-oxothiazolidine-4-carboxyl-L-Ala (37°C, pH 7.4) [Abe 2004a]; 0.33 mM for L-2-oxoimidazolidine-4-carboxyl-L-Ala (37°C, pH 7.4) [Abe 2004a]; 0.5 mM for 4(R)-N-(2-nitroxyethyl)-2-oxothiazolidine-4-carboxamide (37°C, pH 7.4) [Abe 2004a]; 0.55 mM for L-2-oxooxazolidine-4-carboxyl-L-Ala (37°C, pH 7.4) [Abe 2004a]; 0.038 mM for L-pyroglutamyl-p-nitroanilide (37°C, pH 7.4) [Abe 2004b]; 0.046 mM for thyrotropin-releasing hormone (37°C, pH 7.4) [Abe 2004b]
kcat in Homo sapiens: 1.8 s-1 for 4(R)-N-(2-nitroxyethyl)-2-oxothiazolidine-4-carboxamide (37°C, pH 7.4) [Abe 2004a]; 2.3 s-1 for L-2-oxothiazolidine-4-carboxyl-L-Ala (37°C, pH 7.4) [Abe 2004a]; 2.4 s-1 for L-pyroglutamyl-L-Ala (37°C, pH 7.4) [Abe 2004a]; 2.4 s-1 for L-2-oxoimidazolidine-4-carboxyl-L-Ala (37°C, pH 7.4) [Abe 2004a]; 6.4 s-1 for L-2-oxooxazolidine-4-carboxyl-L-Ala (37°C, pH 7.4) [Abe 2004a]
Specific activity in Homo sapiens: 1.093 µmol/min/mg [Mantle 1991]
Source tissue in Homo sapiens: brain (cerebral cortex) [Awade 1994]; kidney [Awade 1994]; serum [Awade 1994, Yamada 1990]; skeletal muscle [Awade 1994]; skeletal muscle (quadriceps muscle) [Mantle 1991]; colon (mucosa) [Dando 2003]; mucosa (from colon) [Dando 2003]; brain (highest activity in the synaptosomal and myelinic fractions) [Larrinaga 2005]; small intestine (pyroglutamyl-peptidase I is not involved in the aetilohy and pathology of coeliac disease) [Monsuur 2006]; semen (highest level in particulate sperm fraction. Increased activity in necrozoospermia) [Valdivia 2004]; liver [Megias 2015]
Subunits in Homo sapiens: monomer (1 * 23188, calculation from nucleotide sequence) [Dando 2003]
Molecular weight in Homo sapiens: 22000 Da (skeletal muscle and kidney enzyme) [Awade 1994]; 23000 Da (enzyme from cerebral cortex) [Awade 1994]; 22000 Da (gel filtration) [Mantle 1991]; 23188 Da (1 * 23188, calculation from nucleotide sequence) [Dando 2003]; 24000 Da (gel filtration) [Dando 2003]
pH optimum in Homo sapiens: 8 (enzyme from kidney) [Awade 1994]; 8.5 (enzyme from skeletal muscle and cerebral cortex) [Awade 1994]; 8.5 [Mantle 1991]; 7-8.5 (hydrolysis of pyroglutamyl-4-methylcoumaryl-7-amide) [Dando 2003]
pH range in Homo sapiens: 7-9.5 (50% of maximal activity at pH 7 and at pH 9.5) [Mantle 1991]; 6-9 (pH 6.0: about 75% of maximal activity, pH 9.0: about 70% of maximal activity, hydrolysis of pyroglutamyl-4-methylcoumaryl-7-amide) [Dando 2003]
Temperature optimum in Homo sapiens: 50 °C [Dando 2003]
Thermal stability in Homo sapiens: 40 °C (4.5 h, stable up to) [Dando 2003]; 50 °C (90 min, enzyme is completely stable in crude preparation) [Dando 2003]; 60 °C (30 min, activity is almost completely lost) [Dando 2003]
Storage in Homo sapiens: -20°C, retains more than 90% of its activity for 1 month in the presence of a thiol-reducing agent [Dando 2003]; 4°C, pH 7.8, stable for at least 1 week [Dando 2003]
Cloning in Homo sapiens: expressed by use of a baculovirus vector in Spodoptera frugiperda [Dando 2003]
Application in Homo sapiens: analysis (application to N-terminal pyroglutamyl unblocking prior to Edman sequential degradation in peptide and protein sequencing) [Awade 1994]; medicine (healthy post-menopausal women show higher values of pyroglutamyl-peptidase I activity than pre-menopausal women. No differences are found in serum pyroglutamyl-peptidase activity between pre- and post-menopausal women with breast cancer. Only post-menopausal women with breast cancer show lower values of pyroglutamyl-peptidase activity than control women) [Carrera-Gonzalez 2012]; medicine (analysis of enzymic activity in serum of controls and patients diagnosed with pancreatitis, hepatitis, and liver cirrhosis. Pyroglutamyl-aminopeptidase activity decreases selectively in liver cirrhosis compared with all the rest of groups) [Megias 2015]
Names used in Homo sapiens: PGPEP1 [Dando 2003]; PAP-I [Abe 2004b]; pyroglutamyl aminopeptidase I [Abe 2004b]; PGP-1 [Monsuur 2006]; PCP [Carrera-Gonzalez 2012]; pyrrolidone carboxyeptidase [Carrera-Gonzalez 2012]

Protein in Pyrococcus furiosus: studied in [Ogasahara 1998, Ogasahara 2001, Tanaka 2001, Kaushik 2002, Hellstroem 2006]; pcp (O73944) [Kaushik 2006, Iimura 2007, Tsunasawa 1998, Mizuguchi 2012]
Substrates and products in Pyrococcus furiosus: L-pyroglutamyl-p-nitroanilide + H2O -> L-pyroglutaminic acid + p-nitroaniline [Ogasahara 2001]; L-pyroglutamyl p-nitroanilide + H2O -> L-pyroglutamate + p-nitroaniline [Hellstroem 2006]; PGAP performs enzymatic deblocking of pyroglutamylated immunoglobulins. Unfolding of immunoglobulins is required for excision of the pyroglutamate. The enzyme requires the substrate in an extended conformation, which is not fullfiled in the native form of immunoglobulins [Hellstroem 2006]
Activators (+) in Pyrococcus furiosus: dithiothreitol (strongly stimulates activity of wild-type enzyme and mutant enzyme C188S and shifts the pH-optimum to higher temperatures by about 10°C) [Ogasahara 2001]; dithiothreitol [Hellstroem 2006]; methanol (a methanol based deblocking solution preserves enzymatic activity, provides conditions compatible with sequencing and enhances deblocking of electroblotted samples) [Hellstroem 2006]
Inhibitors (-) in Pyrococcus furiosus: Co2+ [Tsunasawa 1998]; Hg2+ [Tsunasawa 1998]; N-ethylmaleimide (1 mM, activity is completely lost) [Tsunasawa 1998]; p-chloromercuribenzoate (1 mM, activity is completely lost) [Tsunasawa 1998]; Zn2+ [Tsunasawa 1998]
Variants in Pyrococcus furiosus: C142S/C188S (the mutant enzyme is used in unfolding and refolding experiments to exclude the complexity in reaction due to oxidation of SH groups) [Ogasahara 1998]; C142S/C188S (mutant enzyme loses its activity completely) [Ogasahara 2001]; C188S (activity is reduced by one-fourth relative to the activity of the wild-type enzyme) [Ogasahara 2001]; C142S/C188S (small thermodynamic stability of the mutant enzyme C142S/C188S at low pH. The mutant enzyme is monomeric below pH 2.7, dimeric around pH 3 and tetrameric above pH 4.5. The heat-denaturation of the mutant enzyme is completely reversible at pH 2.3, although the unfolding-refolding reactions are characterized by extremely slow kinetics) [Kaushik 2002]; C142S/C188S/E192A (at acidic pH the mutant enzyme is less stable than cysteine-free mutant C142S/C188S. At alkaline pH the mutant enzyme is more stable than cysteine-free mutant C142S/C188S. The thermal stability of the mutant enzyme at pH 2.15, pH 3.04 and pH 7.3 is less than that of the cysteine-free mutant enzyme C142S/C188S. At pH 8.7 and 9.6 the thermal stability of mutant enzyme is higher than that of the cysteine-free mutant C142S/C188S) [Kaushik 2006]; C142S/C188S/E192D (at acidic pH the mutant enzyme is less stable than cysteine-free mutant C142S/C188S. The thermal stability of the mutant enzyme at pH 2.15, pH 3.04, pH 7.3, pH 8.7 and pH 9.6 is less than that of the cysteine-free mutant enzyme C142S/C188S) [Kaushik 2006]; C142S/C188S/E192I (at acidic pH the mutant enzyme is less stable than cysteine-free mutant C142S/C188S. At alkaline pH the mutant enzyme is more stable than cysteine-free mutant C142S/C188S. The thermal stability of the mutant enzyme at pH 2.15, pH 3.04 and pH 7.3 is less than that of the cysteine-free mutant enzyme C142S/C188S. At pH 8.7 and 9.6 the thermal stability of mutant enzyme is higher than that of the cysteine-free mutant C142S/C188S) [Kaushik 2006]; C142S/C188S/E192Q (at acidic pH the mutant enzyme is less stable than cysteine-free mutant C142S/C188S. At alkaline pH the mutant enzyme is more stable than cysteine-free mutant C142S/C188S. The thermal stability of the mutant enzyme at pH 2.15, pH 3.04 and pH 7.3 is less than that of the cysteine-free mutant enzyme C142S/C188S. At pH 8.7 and 9.6 the thermal stability of mutant enzyme is higher than that of the cysteine-free mutant C142S/C188S) [Kaushik 2006]; C142S/C188S/E192V (at acidic pH the mutant enzyme is less stable than cysteine-free mutant C142S/C188S. At alkaline pH the mutant enzyme is more stable than cysteine-free mutant C142S/C188S. The thermal stability of the mutant enzyme at pH 2.15, pH 3.04 and pH 7.3 is less than that of the cysteine-free mutant enzyme C142S/C188S. At pH 8.7 and 9.6 the thermal stability of mutant enzyme is higher than that of the cysteine-free mutant C142S/C188S) [Kaushik 2006]
Variants in Pyrococcus furiosus: A199P (alpha6-helix region of A199P in the D1 state (initial denatured state) is partially unprotected, while some hydrophobic residues are protected against H/D exchange, although these hydrophobic residues are unprotected in the wild-type protein. Structure of A199P in the D1 state forms a temporary stable denatured structure with a non-native hydrophobic cluster and the unstructured alpha6-helix) [Iimura 2007]; C142S (complete loss of the activity) [Tsunasawa 1998]; Cys144Ser/Cys188Ser (cysteine-free variant. The 114-208 segment of the mutant folds into a stable compact structure with non-native helix-helix association in the D1 state. In the folding process from the D1 state to the native state, the alpha4- and alpha6-helices become separated and the central beta-sheet is folded between these helices. The non-native interaction between the alpha4- and alpha6-helices may be responsible for the unusually slow folding of the mutant) [Mizuguchi 2012]
Subunits in Pyrococcus furiosus: dimer (the mutant enzyme C142S/C188S is tetrameric above pH 4. The fraction of the dimeric form increases with increasing acidity below pH 4 and then the protein dissociates completely into a monomeric form at pH 2.5) [Ogasahara 2001]; monomer (the mutant enzyme C142S/C188S is tetrameric above pH 4. The fraction of the dimeric form increases with increasing acidity below pH 4 and then the protein dissociates completely into a monomeric form at pH 2.5) [Ogasahara 2001]; tetramer (the mutant enzyme C142S/C188S is tetrameric above pH 4. The fraction of the dimeric form increases with increasing acidity below pH 4 and then the protein dissociates completely into a monomeric form at pH 2.5) [Ogasahara 2001]; tetramer [Tanaka 2001]; dimer (the mutant enzyme C142S/C188S is monomeric below pH 2.7, dimeric around pH 3 and tetrameric above pH 4.5) [Kaushik 2002]; monomer (the mutant enzyme C142S/C188S is monomeric below pH 2.7, dimeric around pH 3 and tetrameric above pH 4.5) [Kaushik 2002]; tetramer (the mutant enzyme C142S/C188S is monomeric below pH 2.7, dimeric around pH 3 and tetrameric above pH 4.5) [Kaushik 2002]; x * 22936, ionspray triple quadrupole mass spectrometry, carboxymethylated enzyme [Tsunasawa 1998]; x * 45643, ionspray triple quadrupole mass spectrometry, native enzyme [Tsunasawa 1998]
Molecular weight in Pyrococcus furiosus: 22936 Da (x * 22936, ionspray triple quadrupole mass spectrometry, carboxymethylated enzyme) [Tsunasawa 1998]; 22940 Da (ionspray triple quadrupole mass spectrometry, carboxymethylated enzyme) [Tsunasawa 1998]; 45640 Da (ionspray triple quadrupole mass spectrometry, native enzyme) [Tsunasawa 1998]; 45643 Da (x * 45643, ionspray triple quadrupole mass spectrometry, native enzyme) [Tsunasawa 1998]
pH optimum in Pyrococcus furiosus: 7-9 [Tsunasawa 1998]
Temperature optimum in Pyrococcus furiosus: 80-85 °C (wild-type enzyme in absence of dithiothreitol) [Ogasahara 2001]; 90 °C (wild-type enzyme in presence of dithiothreitol) [Ogasahara 2001]; 90 °C [Tsunasawa 1998]
Temperature range in Pyrococcus furiosus: 60-100 °C (60°C: about 40% of maximal activity, 100°C: about 90% of maximal activity, wild-type enzyme, in presence of dithiothreitol) [Ogasahara 2001]; 75-105 °C (75°C: about 60% of maximal activity, 105°C: about 90% of maximal activity) [Tsunasawa 1998]
pH stability in Pyrococcus furiosus: 2.4 (at acidic pH the mutant enzymes C142S/C188S/E192A, C142S/C188S/E192I, C142S/C188S/E192V, C142S/C188S/E192D and C142S/C188S/E192Q are less stable than cysteine-free mutant C142S/C188S) [Kaushik 2006]; 10.5 (at alkaline pH the mutant enzyme enzymes C142S/C188S/E192A, C142S/C188S/E192I, C142S/C188S/E192V and C142S/C188S/E192Q are more stable than cysteine-free mutant C142S/C188S) [Kaushik 2006]
Thermal stability in Pyrococcus furiosus: the heat denaturation of wild-type enzyme and mutant enzymes C188S and C142S/C188S is highly reversible in the dimeric forms, but completely irreversible in the tetrameric form [Ogasahara 2001]; 47 °C (thermodynamics of heat denaturation of the monomeric enzyme form of mutant enzyme C142S/C188S at pH 2.3. The mechanism of refolding is a two-state process. The equilibrium establishes with a relaxation time of 5080 s at Tm = 46.5°C) [Kaushik 2002]; the thermal stability of the mutant enzymes C142S/C188S/E192A, C142S/C188S/E192I, C142S/C188S/E192V, C142S/C188S/E192D and C142S/C188S/E192Q at pH 2.15, pH 3.04 and pH 7.3 is less than that of the cysteine-free mutant enzyme C142S/C188S. At pH 8.7 and 9.6 the thermal stability of mutant enzymes C142S/C188S/E192A, C142S/C188S/E192I, C142S/C188S/E192V and C142S/C188S/E192Q is higher than that of the cysteine-free mutant C142S/C188S. The thermal stability of mutant enzyme C142S/C188S/E192D at pH 8.7 and 9.6 is less than that of cysteine-free mutant enzyme C142S/C188S [Kaushik 2006]; 59 °C (peak temperature on the differential scanning calorimetry is 59.3°C, pH 2.15, cysteine-free mutant enzyme C142S/C188S) [Kaushik 2006]; 79 °C (peak temperature on the differential scanning calorimetry is 78.9°C, pH 3.04 cysteine-free mutant enzyme C142S/C188S) [Kaushik 2006]; 89 °C (peak temperature on the differential scanning calorimetry is 77.6°C, pH 7.3, cysteine-free mutant enzyme C142S/C188S) [Kaushik 2006]; 89 °C (peak temperature on the differential scanning calorimetry is 88.8°C, pH 8,7, cysteine-free mutant enzyme C142S/C188S) [Kaushik 2006]; 102 °C (peak temperature on the differential scanning calorimetry is 101.7°C, pH 9,6, cysteine-free mutant enzyme C142S/C188S) [Kaushik 2006]; alpha6-helix (from Ser188 to Glu205) of PCP-0SH is stably formed in the D1 state [Iimura 2007]; 75 °C (150 min, more than 80% of the activity is retained) [Tsunasawa 1998]
Stability in Pyrococcus furiosus: wild-type and mutant enzyme C142S/C188S, the anomalous high stability of the hyperthermophilic enzyme originates from the unusually slow rate of unfolding reaction during treatment with guanidine-hydrochloride [Ogasahara 1998]; subunit interactions play an important role in stabilizing the enzyme in addition to the intrinsic enhanced stability of its monomer [Ogasahara 2001]
Organic solvents in Pyrococcus furiosus: guanidine-HCl (approximately 70% of the original activity is retained after preincubation with 10 mM DTT, 50 mM Na-phosphate buffer (pH 7.0) containing less than either 0.01% SDS, 1 M urea, or 1 M guanidine-HCl at 37°C for 15 min) [Tsunasawa 1998]; SDS (approximately 70% of the original activity is retained after preincubation with 10 mM DTT, 50 mM Na-phosphate buffer (pH 7.0) containing less than either 0.01% SDS, 1 M urea, or 1 M guanidine-HCl at 37°C for 15 min) [Tsunasawa 1998]; urea (approximately 70% of the original activity is retained after preincubation with 10 mM DTT, 50 mM Na-phosphate buffer (pH 7.0) containing less than either 0.01% SDS, 1 M urea, or 1 M guanidine-HCl at 37°C for 15 min) [Tsunasawa 1998]
Crystal structure in Pyrococcus furiosus: crystal structure of wild-type and mutant enzyme C142S/C188S determined at 2.2 and 2.7 A resolution [Tanaka 2001]; PCP-0SH polar mutants C142S/C188S/E192D andC142S/C188S/E192Q crystallize at a 6.5% PEG4000, while the apolar mutants C142S/C188S/E192A, C142S/C188S/E192I and C142S/C188S/E192V crystallize at a 5.7-6.0% PEG4000. The protein molecules crystallize in two different space groups. E192Q and E192V form isomorphic monoclinic crystals in the space group P2(1), which agree with those of the wild-type PCP and cysteine-free PCP-0SH (C142S/C188S), while E192A, E192D, and E192I form orthorhombic crystals in the space group P2(1)2(1)2(1). In both crystal systems, four subunit (monomer) molecules are contained in the asymmetric unit. A systematic analysis of individual structures indicates that the mutation does not have any significant effect on the overall structure [Kaushik 2006]
Cloning in Pyrococcus furiosus: PCP-0SH and its mutant expressed in Escherichia coli strain JM109 [Iimura 2007]; PGAP expressed from a pET3a-series vector in Escherichia coli BL21(DE) cells [Hellstroem 2006]; overexpression in Escherichia coli [Tsunasawa 1998]
Purification in Pyrococcus furiosus: by cation exchange chromatography [Hellstroem 2006]
Renaturation in Pyrococcus furiosus: the heat denaturation of wild-type enzyme and mutant enzymes C188S and C142S/C188S is highly reversible in the dimeric forms, but completely irreversible in the tetrameric form [Ogasahara 2001]; the heat-denaturation of the mutant enzyme C142S/C188S is completely reversible at pH 2.3, although the unfolding-refolding reactions are characterized by extremely slow kinetics [Kaushik 2002]
Application in Pyrococcus furiosus: C-terminal alpha-helix in the D1 state plays an important role in retaining the D1 state under the stable conditions and in correctly folding into the native structure of PCP-0SH [Iimura 2007]
Names used in Pyrococcus furiosus: PCP [Ogasahara 2001, Tsunasawa 1998]; pyrrolidone carboxyl peptidase [Ogasahara 2001, Kaushik 2002, Iimura 2007]; cysteine-free PCP [Iimura 2007]; PCP-0SH [Iimura 2007]; PGAP [Hellstroem 2006]; pyroglutamate aminopeptidase [Hellstroem 2006]

References:
[Capecchi 1985] Capecchi, J.T.; Loudon, G.M. Substrate specificity of pyroglutamylaminopeptidase (1985), J. Med. Chem., 28, 140-143.
[Cummins 1996] Cummins, P.M.; O'Connor, B. Bovine brain pyroglutamyl aminopeptidase (type-1): purification and characterisation of a neuropeptide-inactivating peptidase (1996), Int. J. Biochem. Cell Biol., 28, 883-893.
[Ogasahara 1998] Ogasahara, K.; Nakamura, M.; Nakura, S.; Tsunasawa, S.; Kato, I.; Yoshimoto, T.; Yutani, K. The unusually slow unfolding rate causes the high stability of pyrrolidone carboxyl peptidase from a hyperthermophile, Pyroccoccus furiosus: equilibrium and kinetic studies of guanidine hydrochloride-induced unfolding and refolding (1998), Biochemistry, 37, 17537-17544.
[Gallagher 1998] Gallagher, S.P.; O'Connor, B. A study of a highly specific pyroglutamyl aminopeptidase type-II from the membrane fraction of bovine brain (1998), Int. J. Biochem. Cell Biol., 30, 115-133.
[Awade 1994] Awade, A.C.; Cleuziat, P.; Gonzales, T.; Robert-Baudouy, J. Pyrrolidone carboxyl peptidase (Pcp): An enzyme that removes pyroglutamic acid (pGlu) from pGlu peptides and pGlu-proteins (1994), Proteins Struct. Funct. Genet., 20, 34-51.
[Mantle 1991] Mantle, D.; Lauffart, B.; Gibson, A. Purification and characterization of leucyl aminopeptidase and pyroglutamyl aminopeptidase from human skeletal muscle (1991), Clin. Chim. Acta, 197, 35-46.
[Yamada 1990] Yamada, M.; Mori, M. Thyrotropin-releasing hormone-degrading enzyme in human serum is classified as type II of pyroglutamyl aminopeptidase: influence of thyroid status (1990), Proc. Soc. Exp. Biol. Med., 194, 346-351.
[Ogasahara 2001] Ogasahara, K.; Khechinashvili, N.N.; Nakamura, M.; Yoshimoto, T.; Yutani, K. Thermal stability of pyrrolidone carboxyl peptidases from the hyperthermophilic archaeon, Pyrococcus furiosus (2001), Eur. J. Biochem., 268, 3233-3242.
[Alur 2001] Alur, H.H.; Desai, R.P.; Mitra, A.K.; Johnston, T.P. Inhibition of a model protease--pyroglutamate aminopeptidase by a natural oligosaccharide gum from Hakea gibbosa (2001), Int. J. Pharm., 212, 171-176.
[Tanaka 2001] Tanaka, H.; Chinami, M.; Mizushima, T.; Ogasahara, K.; Ota, M.; Tsukihara, T.; Yutani, K. X-ray crystalline structures of pyrrolidone carboxyl peptidase from a hyperthermophile, Pyrococcus furiosus, and its Cys-free mutant (2001), J. Biochem., 130, 107-118.
[Kaushik 2002] Kaushik, J.K.; Ogasahara, K.; Yutani, K. The unusually slow relaxation kinetics of the folding-unfolding of pyrrolidone carboxyl peptidase from a hyperthermophile, Pyrococcus furiosus (2002), J. Mol. Biol., 316, 991-1003.
[Dando 2003] Dando, P.M.; Fortunato, M.; Strand, G.B.; Smith, T.S.; Barrett, A.J. Pyroglutamyl-peptidase I: cloning, sequencing, and characterisation of the recombinant human enzyme (2003), Protein Expr. Purif., 28, 111-119.
[Larrinaga 2005] Larrinaga, G.; Callado, L.F.; Agirregoitia, N.; Varona, A.; Gil, J. Subcellular distribution of membrane-bound aminopeptidases in the human and rat brain (2005), Neurosci. Lett., 383, 136-140.
[Kaushik 2006] Kaushik, J.K.; Iimura, S.; Ogasahara, K.; Yamagata, Y.; Segawa, S.; Yutani, K. Completely buried, non-ion-paired glutamic acid contributes favorably to the conformational stability of pyrrolidone carboxyl peptidases from hyperthermophiles (2006), Biochemistry, 45, 7100-7112.
[Abe 2004a] Abe, K.; Saito, F.; Yamada, M.; Tokui, T. Pyroglutamyl aminopeptidase I, as a drug metabolizing enzyme, recognizes xenobiotic substrates containing L-2-oxothiazolidine-4-carboxylic acid (2004), Biol. Pharm. Bull., 27, 113-116.
[Abe 2004b] Abe, K.; Fukuda, K.; Tokui, T. Marginal involvement of pyroglutamyl aminopeptidase I in metabolism of thyrotropin-releasing hormone in rat brain (2004), Biol. Pharm. Bull., 27, 1197-1201.
[Monsuur 2006] Monsuur, A.J.; Stepniak, D.; Diosdado, B.; Wapenaar, M.C.; Mearin, M.L.; Koning, F.; Wijmenga, C. Genetic and functional analysis of pyroglutamyl-peptidase I in coeliac disease (2006), Eur. J. Gastroenterol. Hepatol., 18, 637-644.
[Valdivia 2004] Valdivia, A.; Irazusta, J.; Fernandez, D.; Mugica, J.; Ochoa, C.; Casis, L. Pyroglutamyl peptidase I and prolyl endopeptidase in human semen: increased activity in necrozoospermia (2004), Regul. Pept., 122, 79-84.
[Iimura 2007] Iimura, S.; Umezaki, T.; Takeuchi, M.; Mizuguchi, M.; Yagi, H.; Ogasahara, K.; Akutsu, H.; Noda, Y.; Segawa, S.; Yutani, K. Characterization of the denatured structure of pyrrolidone carboxyl peptidase from a hyperthermophile under nondenaturing conditions: role of the C-terminal alpha-helix of the protein in folding and stability (2007), Biochemistry, 46, 3664-3672.
[Hellstroem 2006] Hellstroem, J.L.; Vehniaeinen, M.; Mustonen, M.; Loevgren, T.; Lamminmaeki, U.; Hellman, J. Unfolding of the immunoglobulin light and heavy chains is required for the enzymatic removal of N-terminal pyroglutamyl residues (2006), Biochim. Biophys. Acta, 1764, 1735-1740.
[Kilbane 2007] Kilbane, Z.; Vaas, P.R.; Cuiv, P.O.; OConnor, B. Cloning and heterologous expression of bovine pyroglutamyl peptidase type-1 in Escherichia coli: purification, biochemical and kinetic characterisation (2007), Mol. Cell. Biochem., 297, 189-197.
[Tsunasawa 1998] Tsunasawa, S.; Nakura, S.; Tanigawa, T.; Kato, I. Pyrrolidone carboxyl peptidase from the hyperthermophilic archaeon Pyrococcus furiosus: cloning and overexpression in Escherichia coli of the gene, and its application to protein sequence analysis (1998), J. Biochem., 124, 778-783.
[Mizuguchi 2012] Mizuguchi, M.; Takeuchi, M.; Ohki, S.; Nabeshima, Y.; Kouno, T.; Aizawa, T.; Demura, M.; Kawano, K.; Yutani, K. Structural characterization of a trapped folding intermediate of pyrrolidone carboxyl peptidase from a hyperthermophile (2012), Biochemistry, 51, 6089-6096.
[Carrera-Gonzalez 2012] Carrera-Gonzalez, M. del P.; Ramirez-Exposito, M.J.; Duenas, B.; Martinez-Ferrol, J.; Mayas, M.D.; Martinez-Martos, J.M. Putative relationship between hormonal status and serum pyrrolidone carboxypeptidase activity in pre- and post-menopausal women with breast cancer (2012), Breast, 21, 751-754.
[Megias 2015] Megias, M.J.; Alba-Araguez, F.; Luna, J.D.; Vives, F.; Ramirez-Sanchez, M. Serum pyroglutamyl aminopeptidase activity: apromising novel biomarker candidate for liver cirrhosis (2015), Endocr. Regul., 49, 20-24.